A KEGG ortholog group

Functional classification:
- KEGG Orthology (KO) > Not Included in Pathway or Brite > Unclassified: genetic information processing > Viral proteins

This ortholog is Straboviridae HNH endonuclease.
KEGG ortholog K27646
